SynGO synapse annotation of Plxnc1
GO-CAM causal activity model. Organism: Mus musculus.
Rationale: [Fig.1: "Effects of Sema3A or Sema7A knockdown in Purkinje cells on climbing fiber synapse elimination in olivo-cerebellar cocultures."] [Fig.2: "Postsynaptic Sema3A and Sema7A have opposite effects on climbing fiber synapse elimination in vivo."] [Fig.3: "Sema7A mediates synapse elimination downstream of mGluR1"] Fig.4: "Sema3A and Sema7A regulate synapse elimination through their receptors on climbing fibers.". Experimental description: - "Retrograde semaphorin signaling regulates synapse elimination in the developing mouse brain"

Annotated activities:
1. activity of Plxnc1 [RNAi, patch-clamp recording: PMID 24831527]
   part of: regulation of synapse pruning (occurs in cerebellar climbing fiber to Purkinje cell synapse) [PMID 24831527]

Gene products: Plxnc1